EIF3I: pathway-derived functional interactions
Reactome functional interaction network. Organism: Homo sapiens.

- EIF3I is acted on by [activation, shared input] EIF5.
- EIF3I is functionally linked, without direction, to [same complex, shared input] EIF1AX, EIF2S1, EIF2S2, EIF2S3, EIF4A1, EIF4A2, EIF4B, EIF4E, EIF4G1, EIF4H, FAU, PABPC1, RPL13A, RPS10, RPS11, RPS12, RPS13, RPS14, RPS15, RPS15A, RPS16, RPS17, RPS18, RPS19, RPS2, RPS20, RPS21, RPS23, RPS24, RPS25, RPS26, RPS27, RPS27A, RPS28, RPS29, RPS3, RPS3A, RPS4X, RPS4Y1, RPS5, RPS6, RPS7, RPS8, RPS9, RPSA.
- EIF3I is functionally linked, without direction, to [same complex] EIF3A, EIF3B, EIF3C, EIF3D, EIF3E, EIF3F, EIF3G, EIF3H, EIF3J, EIF3K, EIF3L, EIF3M.